Lipoprotein biosynthesis (diacylglyceryl transfer) in Thermus thermophilus (strain ATCC 27634 / DSM 579 / HB8)

Class: Protein modification

Member: Phosphatidylglycerol--prolipoprotein diacylglyceryl transferase, gene lgt (TTHA0384), UniProt Q5SLA9, EC 2.5.1.145
  L-cysteinyl-[prolipoprotein] + a 1,2-diacyl-sn-glycero-3-phospho-(1'-sn-glycerol) = an S-1,2-diacyl-sn-glyceryl-L-cysteinyl-[prolipoprotein] + sn-glycerol 1-phosphate + H(+) [RHEA:56712]
  Location: Cell inner membrane; Multi-pass membrane protein
  Evidence for the pathway: by sequence model
